Organism: Homo sapiens

Regulation collected from pathway and interaction resources:
- HNF1B (Hepatocyte nuclear factor 1-beta) induces transcription of [this gene product] [ExTRI, NTNU.Curated; PMID 15067314, 15647252, 16221171]
- AR (Androgen receptor) regulates transcription of [this gene product] [HTRIdb; PMID 20610535]
- FOXP3 (Forkhead box protein P3) regulates transcription of [this gene product] [HTRIdb; PMID 20554955]
- HNF1A (Hepatocyte nuclear factor 1-alpha) induces transcription of [this gene product] [ExTRI, NTNU.Curated; PMID 15067314]

Intercellular roles and location: adhesion, cell surface, extracellular, intracellular, plasma membrane, plasma membrane transmembrane, receptor, secreted, transmembrane, transmembrane predicted

Target: PKHD1
Identifier: P08F94
Protein name: Fibrocystin